Pathway figure: Model of the DHEA's effects on in the ESC
Paper: Dehydroepiandrosterone Inhibits Glucose Flux Through the Pentose Phosphate Pathway in Human and Mouse Endometrial Stromal Cells, Preventing Decidualization and Implantation. Antonina I. Frolova, et al. Mol Endocrinol. 2011 Aug;25(8):1444-1455. PMC3146244, F7
Automatic matches of the figure's words to Homo sapiens gene names (unchecked): SLC2A1

Caption: Model of the DHEA's effects on in the ESC. Increased levels of DHEA, either due to adrenal overproduction in PCOS or exogenous administration, leads, first, to inhibition of stromal cell proliferation in the estrogen-driven proliferative phase of the menstrual cycle. DHEA additionally leads to a decrease in decidualization of ESC during the secretory phase of the cycle by inhibiting G6PD activity, the rate-limiting enzyme in the PPP. Taken together, DHEA inhibits the progression of ESC through both phases of the cycle and has a dual mechanism of preventing the differentiation of the endometrial stromal compartment toward a receptive state, capable of supporting embryo implantation.
